Activity of PTX3 in innate immunity
The inflammatory protein Pentraxin 3 in cardiovascular disease. Francesco Fornai, et al. Immun Ageing. 2016;13(1):25. PMC4995820, F1

Activity of PTX3 in innate immunity. PTX3 represents the humoral arm of the innate immunity. Inflammatory cytokines, Toll-like receptors (TLRs), microorganisms and microbial moieties stimulate secretion of PTX3 by polymorphonuclear (PMN) neutrophils, macrophages, and dendritic cells. (1) Release of PTX3 by PMN neutrophils occurs quickly and casts an immediate defensive response. In fact, these cells possesscytosolic granules containing a stored, ready- to-release, pool of PTX3. (2) Macrophages and dendritic cells are other effectors of the innate immunity, which neo-synthesize PTX3 upon stimulation. This newly synthesized pool of PTX3cells is responsible for a slower response to infective agents, which might persist even several days. Released PTX3 regulates inflammatory reactions by acting through several pathways/mechanisms: I) PTX3 released by PMN neutrophils localizesat level of neutrophil extracellular traps (NETs). NETs represent an extracellular fibrillary network, where some nuclear components, such as DNA and histones, are variously assembled with bactericidal proteins, such as azurocidin1(AZU1) andmyeloperoxidase(MPO). Within NETs, PTX3 and anti-microbial molecules converge and cooperate to enhance binding and killing of infective agents. II) PTX3 released in the extracellular space binds to specific microbial ligands and activates the complement cascade through interaction with C1q particles (classical pathway) or ficolins and mannose-binding lectins (lectin-mediated pathway). PTX3-induced complement activation enhances the inflammatory response. III) Finally, extracellular PTX3 opsonizes microorganisms binding to specific molecules on the cell surface (i.e. zymosan on Aspergillusfumigatus) and, in turn, it is recognized by Fcgamma receptors expressed by phagocytic cells, thus promoting microbial clearance. The interaction of PTX3with Fcgamma receptors indicates the antibody-like function of PTX3 and underlies its functional overlapping between innate and adaptive immunity during inflammation. (FcγR Fcgamma receptor, IL-1 interleukin-1, LPS lipopolysaccaride, PTX3 pentraxin 3, TNF-alpha tumor necrosis factor-alpha)

Possible Homo sapiens genes, matched automatically to the figure's text: IL1B, TNF, IRF6, ZNF135, PANX3, C1QA, C1QB, MPO, AZU1, H1-0, H1-1, H1-2, H1-3, H1-4, H1-5, H1-6, H1-7, H1-8, H1-10, H2AB1, H2AJ, H2AZ2, H2AX, MACROH2A1, MACROH2A2, H2AZ1, H2AC1, H2AC6, H2AC7, H2AC12, H2AC14, H2AC21, H2AC20, H2AC25, H2BC1, H2BC3, H2BC5, H2BC9, H2BC11, H2BC12, H2BC13, H2BC14, H2BC15, H2BC17, H2BC18, H2BC19P, H2BC20P, H2BC21, H2BC26, H2BC12L, H2BW2, H2BW1, H3-4, H3-5, H4C7
